Text mining of the figure suggests these Homo sapiens genes: PTGS1, PTGS2, ALOX5, CASP3, F10, LTA4H, F7

Caption: Drug-compound-target-pathway network. (The red Vs represent the drug YZG. Yellow circles represent the compounds. Pink regular hexagon targets represent compound/disease targets. Green triangles represent the predictive targets KEGG enrichment pathway)
Paper: Dissecting the mechanism of Yuzhi Zhixue granule on ovulatory dysfunctional uterine bleeding by network pharmacology and molecular docking. Jialin Li, et al. Chin Med. 2020;15:113. PMC7584092, F10
Pathway figure: Drug-compound-target-pathway network
